WASH7P (Homo sapiens): relations recorded in Comparative Toxicogenomics Database

WASH7P is affected by cyclosporin A [PMID 27989131].